MNXR195672: S-adenosyl-L-methionine:3,5,7,3',4'-pentahydroxyfavone 3-O-methyltransferase

Reaction: S-adenosyl-L-homocysteine (MNXM1102167) + H(+) (MNXM1) + 3',4',5,7-tetrahydroxy-3-methoxyflavone (MNXM2326) = S-adenosyl-L-methionine (MNXM1363767) + quercetin (MNXM620)
Mass and charge balanced.
Compounds:
- S-adenosyl-L-homocysteine (MNXM1102167; chebi:57856), C14H20N6O5S, charge 0, SMILES NC1=NC=NC2=C1N=CN2[C@@H]1O[C@H](CSCC[C@H]([NH3+])C(=O)[O-])[C@@H](O)[C@H]1O
- H(+) (MNXM1; mnx:PROTON), H, charge 1, SMILES [H+]
- 3',4',5,7-tetrahydroxy-3-methoxyflavone (MNXM2326; chebi:57928), C16H11O7, charge -1, SMILES COC1=C(C2=CC(O)=C(O)C=C2)OC2=C(C1=O)C(O)=CC([O-])=C2
- S-adenosyl-L-methionine (MNXM1363767; chebi:59789), C15H23N6O5S, charge 1, SMILES C[S+](CC[C@H]([NH3+])C(=O)[O-])C[C@H]1O[C@@H](N2C=NC3=C2N=CN=C3N)[C@H](O)[C@@H]1O
- quercetin (MNXM620; chebi:57694), C15H9O7, charge -1, SMILES O=C1C(O)=C(C2=CC(O)=C(O)C=C2)OC2=C1C(O)=CC([O-])=C2
EC numbers: 2.1.1.76 (quercetin 3-O-methyltransferase)

The same reaction in each source database:
- KEGG R02157 (S-adenosyl-L-methionine:3,5,7,3',4'-pentahydroxyfavone 3-O-methyltransferase): S-Adenosyl-L-methionine + Quercetin <=> S-Adenosyl-L-homocysteine + 3-O-Methylquercetin
- MetaCyc QUERCETIN-3-O-METHYLTRANSFERASE-RXN: S-adenosyl-L-methionine + quercetin => H+ + S-adenosyl-L-homocysteine + 3-O-methylquercetin
- Rhea 17673: quercetin + S-adenosyl-L-methionine = 3',4',5,7-tetrahydroxy-3-methoxyflavone + S-adenosyl-L-homocysteine + H(+)
- ModelSEED rxn01556 (S-Adenosyl-L-methionine:3,5,7,3',4'-pentahydroxyfavone 3-O-methyltransferase; 3-O-methyltransferase; R02157; S-Adenosyl-L-methionine:3,5,7,3',4'-pentahydroxyfavone; S-adenosyl-L-methionine:3,5,7,3',4'-pentahydroxyflavone 3-O-methyltransferase; flavonoid 3-methyltransferase; flavonol 3-O-methyltransferase; quercetin 3-O-methyltransferase): S-Adenosyl-L-methionine + Quercetin = S-Adenosyl-homocysteine + H+ + 3-O-Methylquercetin
